Resolvin E series biosynthetic pathway
Resolvins: Potent Pain Inhibiting Lipid Mediators via Transient Receptor Potential Regulation. Jueun Roh, et al. Front Cell Dev Biol. 2020;8:584206. PMC7758237, F2

Resolvin E series biosynthetic pathway. EPA is converted into 18-HpEPE. 5S(6)-epoxy-18-hydroxy-HEPE is synthesized from 18-HpEPE with 5-LO and is transformed into RvD1 and RvD2. 18-HpEPE is also transformed into RvD3 by 12/15-LO. EPA, eicosapentaenoic acid; LO, lipoxygenase; RvD, resolvin D; 18-HpEPE, 18R-hydroperoxy-EPE.
